Text mining of the figure suggests these Homo sapiens genes: ASS1, MAPK9, NFKB1, MAPK8, BACE1, AGER, MAPK10, SETD2, CDK5

Caption: Hypoxia contributes to Aβ deposition by activating BACE1 transcription. Hypoxia activates BACE1 by three distinct mechanisms: generation of oxidative stress and the subsequent activation of the JNK pathway; activation of HIF-1 transcription factor which activates BACE1 promoter directly or indirectly through the activation of NF-κB and RAGE; activation of calpain and cdk5 resulting from increased calcium concentrations. By activating BACE1 transcription, hypoxia thus leads to Aβ deposition. Aβ, amyloid peptide; AGE, advanced glycation end products; BACE1, β-secretase βAPP cleaving enzyme 1; cdk5, cyclin-dependent kinase 5; HIF-1, hypoxia-inducible factor 1; JNK, c-Jun N-terminal kinases; NF-κB, nuclear factor-κB; RAGE, receptor for advanced glycation end products.
Paper: BACE1 is at the crossroad of a toxic vicious cycle involving cellular stress and β-amyloid production in Alzheimer’s disease. Linda Chami, et al. Mol Neurodegener. 2012;7:52-52. PMC3507664, Figure 6
Pathway figure: Hypoxia contributes to AB deposition by activating BACE1 transcription
